4a-Hydroxytetrahydrobiopterin (cpd03897) in ModelSEED biochemistry

formula C9H15N5O4, charge 0, mass 257.0; SMILES C[C@H](O)[C@H](O)[C@H]1CN=C2N=C(N)NC(=O)[C@]2(O)N1; InChIKey KJKIEFUPAPPGBC-XXKOCQOQSA-N

Synonyms: (4aS,6R)-4a-hydroxy-L-erythro-5,6,7,8-tetrahydrobiopterin; (6R)-2-amino-6-[(1S,2R)-1,2-dihydroxypropyl]-4a-hydroxy-5,6,7,8-tetrahydropteridin-4(4aH)-one; (6R)-6-(L-erythro-1,2-Dihydroxypropyl)-5,6,7,8-tetrahydro-4a- hydroxypterin; (6R)-6-(L-erythro-1,2-Dihydroxypropyl)-5,6,7,8-tetrahydro-4a-hydroxypterin; 4a-Hydroxy-5,6,4,8-tetrahydrobiopterin

KEGG C15522; ChEBI 15642

Formed in:
- O2 + L-Phenylalanine + Tetrahydrobiopterin => L-Tyrosine + 4a-Hydroxytetrahydrobiopterin (rxn04989, EC 1.14.16.1)
- O2 + L-Tyrosine + Tetrahydrobiopterin => L-Dopa + 4a-Hydroxytetrahydrobiopterin (rxn04990, EC 1.14.16.2)
- O2 + L-Tryptophan + Tetrahydrobiopterin => 5-Hydroxy-L-tryptophan + 4a-Hydroxytetrahydrobiopterin (rxn04991, EC 1.14.16.4)
- O2 + L-Phenylalanine + Tetrahydrobiopterin => 4a-Hydroxytetrahydrobiopterin + 3-Hydroxy-L-phenylalanine (rxn40463, EC 1.14.16.7)
Consumed in:
- 4a-Hydroxytetrahydrobiopterin <=> H2O + Dihydrobiopterin (rxn03236, EC 4.2.1.96)